A KEGG ortholog group

Functional classification
  KEGG Orthology (KO) > Brite Hierarchies > Protein families: genetic information processing > Membrane trafficking
  KEGG Orthology (KO) > Brite Hierarchies > Protein families: signaling and cellular processes > Exosome
  KEGG Orthology (KO) > Brite Hierarchies > Protein families: signaling and cellular processes > GTP-binding proteins
  Membrane trafficking > Exocytosis > Small GTPases and associated proteins > Rab GTPases
  Exosome > Exosomal proteins > Exosomal proteins of other body fluids (saliva and urine)
  GTP-binding proteins > Small (monomeric) G-proteins > Rab Family > Rab3/27 [OT]

Name of this ortholog: Ras-related protein Rab-3B
KEGG ortholog K06108
Symbol: RAB3B

Genes in model organisms
  Homo sapiens (human): RAB3B
  Mus musculus (house mouse): Rab3b
  Rattus norvegicus (rat): Rab3b
  Danio rerio (zebrafish): rab3b

References
  Tsetsenis T et al. Rab3B protein is required for long-term depression of hippocampal inhibitory synapses and for normal reversal learning. Proc Natl Acad Sci U S A 108:14300-5 (2011) doi:10.1073/pnas.1112237108
